Hydrogen Peroxide
Psammomys obesus, Comparative Toxicogenomics Database, MeSH D006861

Hydrogen Peroxide results in increased activity of protein:
- AKT1, CAT, MAPK1, MAPK3 (PMID 26766292)

Hydrogen Peroxide results in increased secretion of protein:
- CCL2, TNF (PMID 26766292)

Interactions in context:
- Quercetin inhibits the reaction [Hydrogen Peroxide results in increased activity of AKT1 protein] (PMID 26766292)
- Quercetin inhibits the reaction [Hydrogen Peroxide results in increased secretion of CCL2 protein] (PMID 26766292)
- Resveratrol inhibits the reaction [Hydrogen Peroxide results in increased secretion of CCL2 protein] (PMID 26766292)
- Quercetin inhibits the reaction [Hydrogen Peroxide results in increased secretion of TNF protein] (PMID 26766292)
- Resveratrol inhibits the reaction [Hydrogen Peroxide results in increased secretion of TNF protein] (PMID 26766292)

Effects on cell and tissue processes:
- Hydrogen Peroxide results in increased cell death, in Aorta, Fibroblasts, Cells, Cultured (PMID 26766292)
- Quercetin inhibits the reaction [Hydrogen Peroxide results in increased cell death], in Aorta, Fibroblasts, Cells, Cultured (PMID 26766292)
- Resveratrol inhibits the reaction [Hydrogen Peroxide results in increased cell death], in Aorta, Fibroblasts, Cells, Cultured (PMID 26766292)
- Hydrogen Peroxide results in decreased cell population proliferation, in Aorta, Fibroblasts, Cells, Cultured (PMID 26766292)
- Quercetin inhibits the reaction [Hydrogen Peroxide results in decreased cell population proliferation], in Aorta, Fibroblasts, Cells, Cultured (PMID 26766292)
- Hydrogen Peroxide results in increased chromatin remodeling, in Aorta, Fibroblasts, Cells, Cultured (PMID 26766292)
- Hydrogen Peroxide results in decreased collagen biosynthetic process, in Aorta, Fibroblasts, Cells, Cultured (PMID 26766292)
- Hydrogen Peroxide results in increased lipid catabolic process, in Aorta, Fibroblasts, Cells, Cultured (PMID 26766292)
- Quercetin inhibits the reaction [Hydrogen Peroxide results in increased lipid catabolic process], in Aorta, Fibroblasts, Cells, Cultured (PMID 26766292)
- Resveratrol inhibits the reaction [Hydrogen Peroxide results in increased lipid catabolic process], in Aorta, Fibroblasts, Cells, Cultured (PMID 26766292)
- Hydrogen Peroxide results in increased nitric oxide biosynthetic process, in Aorta, Fibroblasts, Cells, Cultured (PMID 26766292)
- Hydrogen Peroxide results in increased oncosis, in Aorta, Fibroblasts, Cells, Cultured (PMID 26766292)
- Quercetin inhibits the reaction [Hydrogen Peroxide results in increased oncosis], in Aorta, Fibroblasts, Cells, Cultured (PMID 26766292)
- Resveratrol inhibits the reaction [Hydrogen Peroxide results in increased oncosis], in Aorta, Fibroblasts, Cells, Cultured (PMID 26766292)
- Hydrogen Peroxide results in increased protein oxidation, in Aorta, Fibroblasts, Cells, Cultured (PMID 26766292)
- Quercetin inhibits the reaction [Hydrogen Peroxide results in increased protein oxidation], in Aorta, Fibroblasts, Cells, Cultured (PMID 26766292)
- Resveratrol inhibits the reaction [Hydrogen Peroxide results in increased protein oxidation], in Aorta, Fibroblasts, Cells, Cultured (PMID 26766292)
- Hydrogen Peroxide results in increased release of cytochrome c from mitochondria, in Aorta, Fibroblasts, Cells, Cultured (PMID 26766292)
- Hydrogen Peroxide results in increased superoxide dismutase activity, in Aorta, Fibroblasts, Cells, Cultured (PMID 26766292)
